A drug group

Name of this drug group: Trilaciclib
KEGG drug group DG03146

[Members]
D11130  Trilaciclib (USAN/INN)
D11987  Trilaciclib dihydrochloride  <US>

[Comment]
ATC code: V03AF12
